Text mining of the figure suggests these Homo sapiens genes: AANAT, NTRK2, ASMT

Caption: The metabolic pathway converting serotonin to melatonin involves the enzymes AANAT and ASMT (previously known as HIOMT). Although AANAT has been believed to control the rate-limiting step, recent studies [] imply an effect of ASMT upon the metabolic conversion of serotonin to melatonin. The activity of both AANAT and ASMT might influence the concentration of N-acetylserotonin, which influences expression of TRKB (a BDNF receptor).
Paper: Polymorphisms in melatonin synthesis pathways: possible influences on depression. Daniel F Kripke, et al. J Circadian Rhythms. 2011;9:8-8. PMC3177871, F1
Pathway figure: The metabolic pathway converting serotonin to melatonin involves the enzymes AANAT and ASMT (previously known as HIOMT)
